ANO7: pathway-derived functional interactions
Reactome functional interaction network. Organism: Homo sapiens.

ANO7 acts on [activation] TMPRSS2.
ANO7 is acted on by [activation] CLCA1, CLCA2, CLCA4.